SynGO synapse annotation of Ophn1
GO-CAM causal activity model. Organism: Rattus norvegicus.
Rationale: Fig.1: "OPHN1 Is Important for Efficient SV Endocytosis" Fig.2: "Presynaptic OPHN1 Knockdown Augments Short-Term Synaptic Depression" Fig.3: "Interaction of OPHN1 with Endophilin A1 (Endo A1)" Fig.4: "OPHN1/Endophilin A1 Interaction and OPHN1 Rho-GAP Activity Are Important for Efficient SV Endocytosis" Note: Endophilin is also known to be involved in 'regulation of synaptic vesicle endocytosis (GO:1900242)'.. Experimental description: - "Primary hippocampal neuron cultures were prepared from embryonic day 18 old rats as previously described [12]."
Gene products: Ophn1

Annotated activities:
1. activity of Ophn1 [PMID 19481455]
   part of: regulation of synaptic vesicle endocytosis (occurs in hippocampal formation) [PMID 19481455]